Reconstruction of Gene Regulatory Modules in Cancer Cell Cycle by Multi-Source Data Integration
Reconstruction of Gene Regulatory Modules in Cancer Cell Cycle by Multi-Source Data Integration. Yuji Zhang, et al. PLoS One. 2010;5(4):e10268. PMC2858157, F6

Shaded genes are genes identified in the network motif and others are those associated with the identified genes based on pathway analysis.

Possible Homo sapiens genes, matched automatically to the figure's text: BRCA1, RAD18, TCERG1, GABPB2, MCM6, CHEK2, MZF1, FADD, RPA2, TRIOBP, ZNF274, AIM2, TXNRD1, JUN, TRAF3, ZNF675, CCNO, AKAP13, FRS2, SLC9A3
